Myostatin pathway: myostatin levels regulate skeletal muscle cell homeostasis
Cachexia in heart disease: highlights from the ESC 2010. Thomas Kung, et al. J Cachexia Sarcopenia Muscle. 2011 Mar;2(1):63-69. PMC3063868, F2

Myostatin pathway: myostatin levels regulate skeletal muscle cell homeostasis. Myostatin is synthesized and secreted by muscle cell; it signals through the activin receptor IIB/ALK4/5 heterodimer to activate different pathways including Smad2/3 and MAPK (ERK1/2, p38MAPK) resulting in the regulation of gene expression. Myostatin stimulation results in inhibition of muscle growth and muscle differentiation

Candidate Homo sapiens genes, from OCR of the figure and alias matching: INHBB, ALK, INHBA
